# xynP to xynB operon

Organism: Bacillus subtilis 168
Source: SubtiWiki

Genes in order:
1. xynP (BSU_17570): beta-xyloside permease
2. xynB (BSU_17580): xylan beta-1,4-xylosidase

Repressed by: ccpA, xylR
Sigma factor: sigA
